Pathway figure: Metabolic Reprogramming and Immune Evasion in Nasopharyngeal Carcinoma
Paper: Metabolic Reprogramming and Immune Evasion in Nasopharyngeal Carcinoma. Huimei Huang, et al. Front Immunol. 2021;12:680955. PMC8458828, F1

Caption: Aerobic glycolysis of NPC cell. GLUT1 expression is up-regulated and glucose uptake is increased. The expression level of HK is increased and promotes glycolysis. PKM2 over-expression promotes GLUT1 expression and glucose absorption. The expression of PDHB is down-regulated, which inhibits the conversion of pyruvate to acetyl CoA. PDK1 is highly expressed, which leads to the inactivation of PDHB. The over-expression of IDH2 promoted the transformation of α - KG to 2-HG. LDH expression and lactate production increased. EBV secreted-protein LMP1 promotes glucose uptake and lactate production. In pentose phosphate pathway, EBV-miR-BART1 promotes G6PD over-expression. GLUT1: glucose transporter 1, HK: hexokinase, PKM2: pyruvate kinase M2, PDHB: pyruvate dehydrogenase B, PDK1: pyruvate dehydrogenase kinase 1, IDH2: isocitrate dehydrogenase, α-KG: α–ketoglutarate, 2-HG: 2-hydroxyglutaric acid, LDH: lactate dehydrogenase, LMP1: EBV latent membrane protein 1, BART1: EBV-encoded microRNA BART1, G6PD: glucose-6-phosphate dehydrogenase.
